Plasma alpha-L-fucosidase (gene FUCA2, UniProt Q9BTY2, HMDBP00876, locus 6q24); also called Alpha-L-fucosidase 2, Alpha-L-fucoside fucohydrolase 2

Organism: Homo sapiens
Type: enzyme
EC: 3.2.1.51
Location: Secreted (Probable)
General function: Involved in alpha-L-fucosidase activity
Specific function: Alpha-L-fucosidase is responsible for hydrolyzing the alpha-1,6-linked fucose joined to the reducing-end N-acetylglucosamine of the carbohydrate moieties of glycoproteins.
Domains: Alpha_L_fucos (PF01120)

Reactions
An alpha-L-fucoside + Water = L-Fucose + an alcohol (experimental data)

Associated metabolites
L-Fucose; Water; Propyl alcohol; 1-Butanol; Isobutanol; 1-Pentanol; 1-Hexanol; Isopropyl alcohol

Pathways
Other glycan degradation (map00511)

Gene Ontology
Biological process: fucose metabolic process
Cellular component: extracellular region
Function: cation binding; alpha-l-fucosidase activity; ion binding; binding; fucosidase activity; hydrolase activity, hydrolyzing o-glycosyl compounds; hydrolase activity, acting on glycosyl bonds; catalytic activity; hydrolase activity
Molecular function: cation binding; alpha-L-fucosidase activity
Process: metabolic process; monosaccharide metabolic process; primary metabolic process; carbohydrate metabolic process; small molecule metabolic process; alcohol metabolic process; hexose metabolic process; fucose metabolic process

References
PMID 14574404, PMID 19159218, PMID 15489334, PMID 12975309, PMID 16303743